TRIP6: pathway-derived functional interactions
Reactome functional interaction network. Organism: Homo sapiens.

- TRIP6 acts on [activation, same complex, shared input] NR3C1.
- TRIP6 is acted on by [activation] LPAR2, SRC.
- TRIP6 is functionally linked, without direction, to [same complex, same reaction, shared input] FOS, JUN.
- TRIP6 is functionally linked, without direction, to [same complex, shared input] BCAR1, CRK.
- TRIP6 is functionally linked, without direction, to [shared input] PTK2, PXN.